LARP4: innate immunity interactions
Curated in InnateDB. Organism: Homo sapiens.

- APP physically associates with LARP4 (physical association). protein array, PMID 21832049